alpha-N-Acetylneuraminyl-2,3-beta-D-galactosyl-1,3-N-acetyl-alpha-D-galactosaminyl-R
KEGG compound C04901

Properties:
* Formula: C25H41N2O19R

Reactions:
* CMP-N-acetylneuraminate + beta-D-Galactosyl-1,3-N-acetyl-alpha-D-galactosaminyl-R <=> CMP + alpha-N-Acetylneuraminyl-2,3-beta-D-galactosyl-1,3-N-acetyl-alpha-D-galactosaminyl-R (R04590, EC 2.4.3.4)

Pathways:
* Mucin type O-glycan biosynthesis (map00512)
* Metabolic pathways (map01100)

Comment:
* Generic compound in reaction hierarchy
* Same as: G00026

Cross-references:
* PubChem: 7451
